Olfr619 (MGI:MGI:3030453)
Organism: Mus musculus
Type: Gene Ontology causal activity model

Annotated activities:
- Or52z14 acts causally upstream of or within G protein-coupled receptor signaling pathway [sequence alignment: PMID 14611657]
- Or52z14 acts causally upstream of or within sensory perception of smell [sequence alignment: PMID 14611657]
- Or52z14 has olfactory receptor activity [sequence alignment: PMID 14611657]
Other statements:
- Or52z14 (located in membrane) [sequence alignment: PMID 14611657]